Organism: Homo sapiens

Regulation collected from pathway and interaction resources:
- RNF146 (E3 ubiquitin-protein ligase RNF146) inhibits [this gene product] [SIGNOR; PMID 21478859]
- TNKS (Poly [ADP-ribose] polymerase tankyrase-1) inhibits [this gene product] [ELM, LMPID, SIGNOR; PMID 21478859]
- TNKS2 (Poly [ADP-ribose] polymerase tankyrase-2) inhibits [this gene product] [SIGNOR; PMID 21478859]
- Binding partners, no direction known: EIF4A3 [DIP, HINT, HPRD, HuRI, IntAct, Lit-BM-17, SPIKE; PMID 16170325, 18066079, 19478851, 14973490, 16209946, 16601204, 16797590, 16923391, 16931718, 19033377, 19410547, 20479275, 22522823, 23084401, 28502770, 29301961, 30728453, 33961781, 35271311, 35705093, 32296183, 22961380, 17145710]; MAGOH [HINT, IntAct, Lit-BM-17, SPIKE; PMID 14973490, 16209946, 16797590, 16923391, 16931718, 19033377, 19410547, 19478851, 20479275, 22522823, 23084401, 33961781, 35705093, 26186194, 17145710]; RBM8A [HINT, Lit-BM-17, SPIKE; PMID 16209946, 16601204, 16923391, 16931718, 19478851, 26496610, 35271311, 17145710]; STAU1 [HPRD, SPIKE; PMID 12843282, 17145710]

Intercellular roles and location: intracellular

Target: CASC3
Identifier: O15234
Protein name: Protein CASC3